GLIS3 (GLIS family zinc finger 3)
Signalling relations curated in SPIKE. Organism: Homo sapiens.

- Interacts with: SUFU (IP) [PMID 16189514]